EC 3.4.17.24: tubulin-glutamate carboxypeptidase

Reaction catalysed:
- C-terminal L-alpha-aminoacyl-L-glutamyl-L-glutamyl-[tubulin] + H2O = C-terminal L-alpha-aminoacyl-L-glutamyl-[tubulin] + L-glutamate
- C-terminal L-alpha-aminoacyl-L-glutamyl-[tubulin] + H2O = C-terminal L-alpha-aminoacyl-[tubulin] + L-glutamate
Other names: CCP5; cytosolic carboxypeptidase 5
Comments:
- This is a subfamily of enzymes that cleave C-terminal and/or side chain amino acids from tubulins.
- The dual-specificity enzymes can cleave both alpha- and gamma-linked L-glutamate from tubulins, removing the post-translationally added polyglutamyl side chains from the C-terminal regions.
- In addition, the enzyme removes two glutamate residues from the C-terminus of beta-tubulin and detyrosinated alpha-tubulin (from which the C-terminal L-tyrosine has been removed by EC 3.4.17.17).
- The latter is cleaved to Delta2-tubulin and further to Delta3-tubulin.
Class: Hydrolases (EC 3.-.-.-) > Acting on peptide bonds (peptidases) (EC 3.4.-.-) > Metallocarboxypeptidases (EC 3.4.17.-)
Rhea reactions: C-terminal L-alpha-aminoacyl-L-glutamyl-L-glutamyl-[tubulin] + H2O = C-terminal L-alpha-aminoacyl-L-glutamyl-[tubulin] + L-glutamate (RHEA:63792); C-terminal L-alpha-aminoacyl-L-glutamyl-[tubulin] + H2O = C-terminal L-alpha-aminoacyl-[tubulin] + L-glutamate (RHEA:63796)
Cofactors recorded on its proteins: Zn(2+) (17)

Swiss-Prot proteins (17 in 9 organisms):
- Ailuropoda melanoleuca (Giant panda): AGBL5 (D2GXM8)
- Bos taurus (Bovine): AGBL5 (Q58CX9)
- Danio rerio (Zebrafish) (Brachydanio rerio): agtpbp1 (Q4U2V3), agbl5 (Q68EI3)
- Gallus gallus (Chicken): AGTPBP1 (E1C3P4)
- Homo sapiens (Human): AGTPBP1 (Q9UPW5), AGBL1 (Q96MI9), AGBL5 (Q8NDL9), AGBL4 (Q5VU57)
- Mus musculus (Mouse): Agtpbp1 (Q641K1), Agbl1 (Q09M05), Agbl5 (Q09M02), Agbl4 (Q09LZ8)
- Rattus norvegicus (Rat): Agbl5 (B2GV17)
- Xenopus laevis (African clawed frog): agtpbp1 (Q6DD21)
- Xenopus tropicalis (Western clawed frog) (Silurana tropicalis): agtpbp1 (A9JRL3), agbl5 (B0JZV4)
